Mcmbp: innate immunity interactions
Curated in InnateDB. Organism: Mus musculus.

- Stat4 interacts with Mcmbp (transcriptional regulation; Mcmbp dna). chromatin immunoprecipitation array, CD4-positive helper T cell, PMID 19710469